Hydrogen Peroxide (part 2 of 23)
Homo sapiens, Comparative Toxicogenomics Database, MeSH D006861

- CASP3 (PMID 11329530)
- CASP7 (PMID 19706323)
- CASP8 (PMID 21431366)
- CASP9 (PMID 14753751)
- CAT (PMID 15101064)
- FOS (PMID 14623829)
- GLB1 (PMID 36500241)
- HSF1 (PMID 34170685)
- MAP2K2 (PMID 19038233)
- MAPK8 (PMID 12215205)
- MMP9 (PMID 15531749)
- MPO (PMID 28754375)
- PARP1 (PMID 11217149)
- SMPD3 (PMID 17498692)
- SRC (PMID 12902192)
- TRPM2 (PMID 29658714)

Hydrogen Peroxide results in increased secretion of protein:
- CCL2, CCL21, CCL25, CCL26, CXCL5, DKK4, IL22, IL6ST, LHB, MIF, SPP1, TNFRSF1A, TNFSF13B (PMID 33491125)
- ICAM1, SELE, VCAM1 (PMID 28214884)
- CXCL8, IL6 (PMID 19706323)
- MMP2, MMP9 (PMID 15531749)
- EDN1 (PMID 14623829)
- FN1 (PMID 15086456)
- IL1B (PMID 29274434)
- TNF (PMID 19926933)

Hydrogen Peroxide results in increased expression of:
- ADM, ATF3, BTG2, CDKN1A, CXCL8, DUSP1, DUSP14, DUSP5, FOS, FST, GDF15, HMOX1, IER3, PPP1R15A, SDC4, TNFRSF10B, ZFP36 (PMID 18687144)
- MIR514A1, RNA5SP444 (PMID 37149095)
- ATM (PMID 25336634)
- EGF (PMID 30265530)
- JUN (PMID 8853906)
- TP53 (PMID 21552291)

Hydrogen Peroxide affects the localization of protein:
- AURKB, BIRC5, INCENP, KIF2C, MYH10 (PMID 28343997)
- BAX, BECN1, MAP1LC3A (PMID 21742779)
- NFKB1, RELA (PMID 15081873)
- STAT1, STAT5B (PMID 10364193)
- AIFM1 (PMID 25280774)
- BIK (PMID 26059411)
- CYCS (PMID 22269385)
- GSTP1 (PMID 15528046)
- HMGB1 (PMID 20616036)
- IKBKG (PMID 30296409)
- KPNA2 (PMID 34696514)
- NFE2L2 (PMID 32980322)
- SIRT1 (PMID 25512378)

Hydrogen Peroxide results in decreased activity of protein:
- NAT1, NAT2 (PMID 15644493)
- CAT (PMID 18598687)
- CDK2 (PMID 12479875)
- CNTF (PMID 15748169)
- ENO1 (PMID 20196163)
- ERN1 (PMID 35840659)
- GPX1 (PMID 23639522)
- HDAC2 (PMID 18421014)
- MAPK1 (PMID 23370007)
- NEIL1 (PMID 20622253)
- NOS3 (PMID 22358095)
- ODC1 (PMID 3986791)
- OGDH (PMID 31306736)
- PON1 (PMID 12871208)
- SOD1 (PMID 28285367)
- TERT (PMID 20112180)
- TNF (PMID 15550384)
- YES1 (PMID 12902192)

Hydrogen Peroxide results in decreased phosphorylation of protein:
- AKT1, FOXO1, RPS6KB1 (PMID 19451193)
- RB1, RBL1, RBL2 (PMID 12621062)
- AKT2, AKT3 (PMID 39667565)
- MAPK1, MAPK3 (PMID 26422756)
- MTOR, PIK3R1 (PMID 32043704)
- CREB1 (PMID 29061316)
- EIF4EBP1 (PMID 30661989)
- GSK3B (PMID 31173752)
- JAK2 (PMID 19635391)
- LRRK2 (PMID 24942733)

Hydrogen Peroxide results in increased oxidation of protein:
- MAPK1, MAPK3 (PMID 23370007)
- PPIF, TXN (PMID 26975474)
- PRDX2, PRDX3 (PMID 23543738)
- ERN1 (PMID 35840659)
- SOD1 (PMID 22867017)
- TRX (PMID 17018646)
- TXN2 (PMID 16797630)

Hydrogen Peroxide results in increased cleavage of protein:
- CASP3 (PMID 15703382)
- CASP7 (PMID 34077701)
- CASP9 (PMID 25005833)
- NFKBIA (PMID 21347231)
- NOTCH1 (PMID 25108166)
- PARP1 (PMID 19815691)
- PTK2 (PMID 17888894)
- TNFRSF1A (PMID 15550384)

Hydrogen Peroxide results in decreased expression of:
- MIR4263, RNU2-7P, RNU6-125P, RNU6-490P, RNU6-789P, RNU6-90P (PMID 37149095)
- SIRT1 (PMID 18681908)

Hydrogen Peroxide results in increased expression of protein modified form:
- CASP3, PARP1 (PMID 16709600)
- JUN, MAPK3 (PMID 19038359)
- H2AX (PMID 29074359)
- MAPK1 (PMID 22580338)

Hydrogen Peroxide results in increased degradation of protein:
- DDX3X, EIF4A1 (PMID 30821613)
- CCL5 (PMID 21963154)
- FTL (PMID 16707465)
- NFKBIA (PMID 15081873)
- PPARG (PMID 25305479)

Hydrogen Peroxide results in increased expression of protein alternative form:
- APP, MAP1LC3B (PMID 23726866)
- HIF1A (PMID 14695184)
- XBP1 (PMID 23885834)

Hydrogen Peroxide results in increased oxidation of protein modified form:
- MAPK1, MAPK3 (PMID 23370007)
- SOD1 (PMID 22867017)

Hydrogen Peroxide results in decreased secretion of protein:
- AMY1A (PMID 32714076)
- CXCL6 (PMID 33491125)

Hydrogen Peroxide affects the splicing of mRNA:
- AS3MT (PMID 27721063)
- XBP1 (PMID 23885834)

Hydrogen Peroxide results in increased ADP-ribosylation of protein:
- ATM (PMID 30296409)
- PARP1 (PMID 27694308)

Hydrogen Peroxide results in increased mutagenesis of gene:
- CD59 (PMID 12361925)
- HPRT1 (PMID 22539617)

Hydrogen Peroxide results in increased methylation of promoter:
- NLGN3, NRXN1 (PMID 27624276)

Hydrogen Peroxide affects the activity of protein:
- SOD1 (PMID 31162603)
- XRCC1 (PMID 29185360)

Hydrogen Peroxide results in increased uptake of protein:
- ALB (PMID 23246481)

Hydrogen Peroxide results in increased phosphorylation of protein mutant form:
- ALK (PMID 19503098)

Hydrogen Peroxide results in decreased secretion of protein modified form:
- APP (PMID 22906069)

Hydrogen Peroxide affects the localization of protein mutant form:
- ATXN1 (PMID 12893416)

Hydrogen Peroxide results in increased mutagenesis of protein:
- CD59 (PMID 17045307)

Hydrogen Peroxide results in increased degradation of mRNA:
- CP (PMID 19019832)

Hydrogen Peroxide affects the secretion of protein:
- CXCL1 (PMID 33491125)

Hydrogen Peroxide results in decreased expression of protein modified form:
- H2AX (PMID 27655674)

Hydrogen Peroxide results in decreased phosphorylation of protein mutant form:
- LRRK2 (PMID 24942733)

Hydrogen Peroxide results in increased metabolism of protein:
- MAP1LC3A (PMID 21742779)

Hydrogen Peroxide results in decreased expression of protein alternative form:
- MAP1LC3B (PMID 23726866)

Hydrogen Peroxide results in increased activity of protein mutant form:
- MB (PMID 8855949)

Hydrogen Peroxide results in increased localization of protein:
- NFE2L2 (PMID 22021338)

Hydrogen Peroxide results in increased expression of mRNA alternative form:
- SNCA (PMID 19857570)

Hydrogen Peroxide results in increased ubiquitination of protein:
- STAT3 (PMID 24657799)

Hydrogen Peroxide results in increased acetylation of protein:
- TP53 (PMID 18681908)

Hydrogen Peroxide results in increased glutathionylation of protein:
- TP53 (PMID 17555331)

Hydrogen Peroxide results in increased phosphorylation of:
- TP53 (PMID 21552291)

Interactions in context:
- Glutathione inhibits the reaction [Hydrogen Peroxide affects the expression of ABCB1 mRNA] (PMID 35478211)
- Ketoconazole inhibits the reaction [Hydrogen Peroxide affects the expression of ABCB1 mRNA] (PMID 35478211)
- [Hydrogen Peroxide co-treated with Theophylline] results in decreased expression of ABHD11 protein (PMID 18951874)
- Imatinib Mesylate inhibits the reaction [Hydrogen Peroxide results in increased activity of ABL1 protein] (PMID 17030193)
- [Hydrogen Peroxide co-treated with Theophylline] results in decreased expression of ACAA1 protein (PMID 18951874)
- Hydrogen Peroxide results in increased expression of and results in increased phosphorylation of and results in increased activity of ACACA protein (PMID 15297373)
- [isoquercitrin co-treated with Hydrogen Peroxide] results in increased expression of ACAT2 mRNA (PMID 18032389)
- [GPX1 gene polymorphism co-treated with ACE gene polymorphism] affects the susceptibility to Hydrogen Peroxide (PMID 20444272)
- [Hydrogen Peroxide co-treated with Theophylline] results in decreased expression of ACOT7 protein (PMID 18951874)
- CAT protein inhibits the reaction [Hydrogen Peroxide results in increased expression of ADAM9 protein] (PMID 17018608, 17342749)
- Cycloheximide inhibits the reaction [Hydrogen Peroxide results in increased expression of ADAM9 protein] (PMID 17018608)
- Dactinomycin inhibits the reaction [Hydrogen Peroxide results in increased expression of ADAM9 protein] (PMID 17018608)
- ebselen inhibits the reaction [Hydrogen Peroxide results in increased expression of ADAM9 protein] (PMID 17018608)
- [Hydrogen Peroxide co-treated with Theophylline] results in increased expression of ADAMTSL3 protein (PMID 18951874)
- [Hydrogen Peroxide co-treated with Theophylline] results in increased expression of AFF4 protein (PMID 18951874)
- er-xian decoction inhibits the reaction [Hydrogen Peroxide results in increased expression of AGER mRNA] (PMID 36567042)
- er-xian decoction inhibits the reaction [Hydrogen Peroxide results in increased expression of AGER protein] (PMID 36567042)
- Estradiol inhibits the reaction [Hydrogen Peroxide results in increased expression of AGER mRNA] (PMID 36567042)
- Estradiol inhibits the reaction [Hydrogen Peroxide results in increased expression of AGER protein] (PMID 36567042)
- epigallocatechin gallate promotes the reaction [Warfarin inhibits the reaction [Hydrogen Peroxide results in increased expression of AGTR1 mRNA]] (PMID 36162953)
- epigallocatechin gallate promotes the reaction [Warfarin inhibits the reaction [Hydrogen Peroxide results in increased expression of AGTR1 protein]] (PMID 36162953)
- Warfarin inhibits the reaction [Hydrogen Peroxide results in increased expression of AGTR1 mRNA] (PMID 36162953)
- Warfarin inhibits the reaction [Hydrogen Peroxide results in increased expression of AGTR1 protein] (PMID 36162953)
- [Hydrogen Peroxide co-treated with Theophylline] results in increased expression of AHCTF1 protein (PMID 18951874)
- 2-methyl-2H-pyrazole-3-carboxylic acid (2-methyl-4-o-tolylazophenyl)amide promotes the reaction [Hydrogen Peroxide results in increased expression of AHR protein] (PMID 36368423)
- ESR1 protein affects the reaction [Estradiol inhibits the reaction [Hydrogen Peroxide affects the localization of AIFM1 protein]] (PMID 25280774)
- Estradiol inhibits the reaction [Hydrogen Peroxide affects the localization of AIFM1 protein] (PMID 25280774)
- Estradiol promotes the reaction [N-(oxo-5,6-dihydrophenanthridin-2-yl)-N,N-dimethylacetamide hydrochloride inhibits the reaction [Hydrogen Peroxide affects the localization of AIFM1 protein]] (PMID 25280774)
- homoeriodictyol inhibits the reaction [Hydrogen Peroxide affects the localization of AIFM1 protein] (PMID 29902531)
- N-(oxo-5,6-dihydrophenanthridin-2-yl)-N,N-dimethylacetamide hydrochloride inhibits the reaction [Hydrogen Peroxide affects the localization of AIFM1 protein] (PMID 25280774)
- N-(oxo-5,6-dihydrophenanthridin-2-yl)-N,N-dimethylacetamide hydrochloride promotes the reaction [Estradiol inhibits the reaction [Hydrogen Peroxide affects the localization of AIFM1 protein]] (PMID 25280774)
- [Hydrogen Peroxide results in increased abundance of Reactive Oxygen Species] which results in increased expression of AKR1C1 mRNA (PMID 19320734)
- [Hydrogen Peroxide results in increased abundance of Reactive Oxygen Species] which results in increased expression of AKR1C1 protein (PMID 19320734)
- [Hydrogen Peroxide results in increased abundance of Reactive Oxygen Species] which results in increased expression of AKR1C2 mRNA (PMID 19320734)
- [Hydrogen Peroxide results in increased abundance of Reactive Oxygen Species] which results in increased expression of AKR1C2 protein (PMID 19320734)
- 7-hydroxycoumarin inhibits the reaction [AKR1C3 mutant form results in increased susceptibility to Hydrogen Peroxide] (PMID 22964423)
- AKR1C3 mutant form results in increased susceptibility to Hydrogen Peroxide (PMID 22964423)
- [AKR1C3 protein results in increased reduction of and affects the activity of benzo(a)pyrene-3,6-quinone] which results in increased chemical synthesis of Hydrogen Peroxide (PMID 21910479)
- AKR7A2 mutant form results in increased susceptibility to Hydrogen Peroxide (PMID 22964423)
- [[AKR7A2 protein co-treated with NADP] results in increased reduction of and affects the activity of 4-hydroxyequilenin-o-quinone] which results in increased chemical synthesis of Hydrogen Peroxide (PMID 21910479)
- [[AKR7A2 protein co-treated with NADP] results in increased reduction of and affects the activity of benzo(a)pyrene-7,8-dione] which results in increased chemical synthesis of Hydrogen Peroxide (PMID 21910479)
- 2-(4-morpholinyl)-8-phenyl-4H-1-benzopyran-4-one inhibits the reaction [[Gallic Acid co-treated with gallocatechol co-treated with epigallocatechin gallate co-treated with epicatechin gallate] inhibits the reaction [Hydrogen Peroxide results in decreased phosphorylation of AKT1 protein]] (PMID 29061316)
- 2-(4-morpholinyl)-8-phenyl-4H-1-benzopyran-4-one inhibits the reaction [Nifedipine promotes the reaction [[Hydrogen Peroxide co-treated with Simvastatin] results in increased phosphorylation of AKT1 protein]] (PMID 20562903)
- 2-(4-morpholinyl)-8-phenyl-4H-1-benzopyran-4-one inhibits the reaction [Phosphocreatine inhibits the reaction [Hydrogen Peroxide results in decreased phosphorylation of AKT1 protein]] (PMID 37648050)
- 2-(4-morpholinyl)-8-phenyl-4H-1-benzopyran-4-one inhibits the reaction [Resveratrol inhibits the reaction [Hydrogen Peroxide results in decreased phosphorylation of AKT1 protein]] (PMID 27049278)
- 2-(4-morpholinyl)-8-phenyl-4H-1-benzopyran-4-one inhibits the reaction [Simvastatin promotes the reaction [[Nifedipine co-treated with Hydrogen Peroxide] results in increased phosphorylation of AKT1 protein]] (PMID 20562903)
- 3-methyladenine inhibits the reaction [Hydrogen Peroxide results in decreased phosphorylation of AKT1 protein] (PMID 32043704)
- [Acetylcysteine co-treated with Hydrogen Peroxide] results in increased phosphorylation of AKT1 protein (PMID 31157476)
- AKT1 mutant form inhibits the reaction [Hydrogen Peroxide results in increased expression of MMP9 mRNA] (PMID 26514923)
- AKT1 protein affects the susceptibility to Hydrogen Peroxide (PMID 12361705)
- AKT1 protein modified form affects the reaction [ATM protein affects the reaction [N-(oxo-5,6-dihydrophenanthridin-2-yl)-N,N-dimethylacetamide hydrochloride promotes the reaction [Hydrogen Peroxide results in increased phosphorylation of GSK3B protein]]] (PMID 30296409)
- ATM protein affects the reaction [N-(oxo-5,6-dihydrophenanthridin-2-yl)-N,N-dimethylacetamide hydrochloride promotes the reaction [Hydrogen Peroxide results in increased phosphorylation of AKT1 protein]] (PMID 30296409)
- BMAL1 protein affects the reaction [[Gallic Acid co-treated with gallocatechol co-treated with epigallocatechin gallate co-treated with epicatechin gallate] inhibits the reaction [Hydrogen Peroxide results in decreased phosphorylation of AKT1 protein]] (PMID 29061316)
- CDKN1A protein affects the reaction [Hydrogen Peroxide results in increased phosphorylation of AKT1 protein] (PMID 29486183)
- CYFIP2 protein inhibits the reaction [epigallocatechin gallate inhibits the reaction [Hydrogen Peroxide results in decreased phosphorylation of AKT1 protein]] (PMID 39667565)
- CYFIP2 protein promotes the reaction [Hydrogen Peroxide results in decreased phosphorylation of AKT1 protein] (PMID 39667565)
- epigallocatechin gallate inhibits the reaction [Hydrogen Peroxide results in decreased phosphorylation of AKT1 protein] (PMID 39667565)
- formononetin promotes the reaction [Hydrogen Peroxide results in increased phosphorylation of AKT1 protein] (PMID 34077701)
- [Gallic Acid co-treated with gallocatechol co-treated with epigallocatechin gallate co-treated with epicatechin gallate] inhibits the reaction [Hydrogen Peroxide results in decreased phosphorylation of AKT1 protein] (PMID 29061316)
- [geniposide co-treated with Hydrogen Peroxide] results in increased expression of AKT1 mRNA (PMID 37940031)
- geniposide inhibits the reaction [Hydrogen Peroxide results in decreased expression of AKT1 protein] (PMID 37940031)
- gingerol inhibits the reaction [Hydrogen Peroxide results in increased phosphorylation of AKT1 protein] (PMID 27451028)
- Ginkgo biloba extract affects the reaction [Hydrogen Peroxide results in increased phosphorylation of and results in increased activity of AKT1 protein] (PMID 19414004)
- [Hydrogen Peroxide co-treated with loliolide] results in increased phosphorylation of AKT1 protein (PMID 30231594)
- [Hydrogen Peroxide co-treated with Nifedipine] results in increased phosphorylation of AKT1 protein (PMID 20562903)
- [Hydrogen Peroxide co-treated with N-(oxo-5,6-dihydrophenanthridin-2-yl)-N,N-dimethylacetamide hydrochloride] promotes the reaction [ATM protein modified form binds to AKT1 protein binds to MTOR protein binds to IKBKG protein] (PMID 30296409)
- [Hydrogen Peroxide co-treated with Simvastatin] results in increased phosphorylation of AKT1 protein (PMID 20562903)
- Hydrogen Peroxide promotes the reaction [Metribolone results in increased phosphorylation of AKT1 protein] (PMID 17325745)
- Hydrogen Peroxide results in increased phosphorylation of and results in increased activity of AKT1 protein (PMID 19414004)
- IKBKG protein affects the reaction [N-(oxo-5,6-dihydrophenanthridin-2-yl)-N,N-dimethylacetamide hydrochloride promotes the reaction [Hydrogen Peroxide results in increased phosphorylation of AKT1 protein]] (PMID 30296409)
- KISS1 protein affects the reaction [Hydrogen Peroxide results in decreased phosphorylation of AKT1 protein] (PMID 32043704)
- kukoamine B inhibits the reaction [Hydrogen Peroxide results in decreased phosphorylation of AKT1 protein] (PMID 26164594)
- Liraglutide inhibits the reaction [Hydrogen Peroxide results in decreased phosphorylation of AKT1 protein] (PMID 31173752)
- [luteolin-7-glucoside co-treated with Hydrogen Peroxide] results in increased phosphorylation of AKT1 protein (PMID 31157476)
- [[MPO protein co-treated with Chlorides co-treated with Threonine co-treated with Hydrogen Peroxide] results in increased chemical synthesis of Acrolein] which results in increased phosphorylation of AKT1 protein (PMID 26262998)
- MTOR protein affects the reaction [N-(oxo-5,6-dihydrophenanthridin-2-yl)-N,N-dimethylacetamide hydrochloride promotes the reaction [Hydrogen Peroxide results in increased phosphorylation of AKT1 protein]] (PMID 30296409)
- Nifedipine promotes the reaction [[Hydrogen Peroxide co-treated with Simvastatin] results in increased phosphorylation of AKT1 protein] (PMID 20562903)
- [nobiletin co-treated with Hydrogen Peroxide] results in increased phosphorylation of AKT1 protein (PMID 29687528)
- N-(oxo-5,6-dihydrophenanthridin-2-yl)-N,N-dimethylacetamide hydrochloride promotes the reaction [Hydrogen Peroxide results in increased phosphorylation of AKT1 protein] (PMID 30296409)
- olaparib promotes the reaction [Hydrogen Peroxide results in increased phosphorylation of AKT1 protein] (PMID 30296409)
- PARP1 protein affects the reaction [Hydrogen Peroxide results in increased phosphorylation of AKT1 protein] (PMID 30296409)
- Phosphocreatine inhibits the reaction [Hydrogen Peroxide results in decreased phosphorylation of AKT1 protein] (PMID 37648050)
- resorcinol inhibits the reaction [[[MPO protein co-treated with Chlorides co-treated with Threonine co-treated with Hydrogen Peroxide] results in increased chemical synthesis of Acrolein] which results in increased phosphorylation of AKT1 protein] (PMID 26262998)
- Resveratrol inhibits the reaction [Hydrogen Peroxide results in decreased phosphorylation of AKT1 protein] (PMID 27049278)
- SHC1 protein modified form inhibits the reaction [Hydrogen Peroxide results in increased phosphorylation of AKT1 protein] (PMID 22020565)
- Simvastatin promotes the reaction [[Hydrogen Peroxide co-treated with Nifedipine] results in increased phosphorylation of AKT1 protein] (PMID 20562903)
- swietenine inhibits the reaction [Hydrogen Peroxide results in decreased phosphorylation of AKT1 protein] (PMID 36880193)
- veliparib promotes the reaction [Hydrogen Peroxide results in increased phosphorylation of AKT1 protein] (PMID 30296409)
- Wortmannin inhibits the reaction [formononetin promotes the reaction [Hydrogen Peroxide results in increased phosphorylation of AKT1 protein]] (PMID 34077701)
- Wortmannin inhibits the reaction [Liraglutide inhibits the reaction [Hydrogen Peroxide results in decreased phosphorylation of AKT1 protein]] (PMID 31173752)
- Wortmannin inhibits the reaction [[[MPO protein co-treated with Chlorides co-treated with Threonine co-treated with Hydrogen Peroxide] results in increased chemical synthesis of Acrolein] which results in increased phosphorylation of AKT1 protein] (PMID 26262998)
- Wortmannin inhibits the reaction [Nifedipine promotes the reaction [[Hydrogen Peroxide co-treated with Simvastatin] results in increased phosphorylation of AKT1 protein]] (PMID 20562903)
- Wortmannin inhibits the reaction [Simvastatin promotes the reaction [[Nifedipine co-treated with Hydrogen Peroxide] results in increased phosphorylation of AKT1 protein]] (PMID 20562903)
- CYFIP2 protein inhibits the reaction [epigallocatechin gallate inhibits the reaction [Hydrogen Peroxide results in decreased phosphorylation of AKT2 protein]] (PMID 39667565)
- CYFIP2 protein promotes the reaction [Hydrogen Peroxide results in decreased phosphorylation of AKT2 protein] (PMID 39667565)
- epigallocatechin gallate inhibits the reaction [Hydrogen Peroxide results in decreased phosphorylation of AKT2 protein] (PMID 39667565)
- CYFIP2 protein inhibits the reaction [epigallocatechin gallate inhibits the reaction [Hydrogen Peroxide results in decreased phosphorylation of AKT3 protein]] (PMID 39667565)
- CYFIP2 protein promotes the reaction [Hydrogen Peroxide results in decreased phosphorylation of AKT3 protein] (PMID 39667565)
- epigallocatechin gallate inhibits the reaction [Hydrogen Peroxide results in decreased phosphorylation of AKT3 protein] (PMID 39667565)
- 1,3-dimethylthiourea inhibits the reaction [ALB protein results in increased abundance of Hydrogen Peroxide] (PMID 11961005)
- ALB protein results in increased abundance of Hydrogen Peroxide (PMID 11961005)
- calphostin C inhibits the reaction [ALB protein results in increased abundance of Hydrogen Peroxide] (PMID 11961005)
- diphenyleneiodonium inhibits the reaction [ALB protein results in increased abundance of Hydrogen Peroxide] (PMID 11961005)
- Hydrogen Peroxide promotes the reaction [ALB protein results in increased expression of CCL2 mRNA] (PMID 11961005)
- pyrrolidine dithiocarbamic acid inhibits the reaction [ALB protein results in increased abundance of Hydrogen Peroxide] (PMID 11961005)
- wogonin inhibits the reaction [Hydrogen Peroxide results in increased uptake of ALB protein] (PMID 23246481)
- NFE2L2 protein affects the reaction [Hydrogen Peroxide results in increased expression of ALDH2 protein] (PMID 35227738)
- TGFB1 protein inhibits the reaction [Hydrogen Peroxide results in decreased expression of ALDH3A1 protein] (PMID 32980322)
- ALDH3B1 protein results in decreased susceptibility to Hydrogen Peroxide (PMID 20699116)
- ALDH7A1 protein results in decreased susceptibility to Hydrogen Peroxide (PMID 21338592)
- [Hydrogen Peroxide co-treated with Theophylline] results in decreased expression of ALG9 protein (PMID 18951874)
- ALOX5 protein promotes the reaction [lysophosphatidic acid results in increased abundance of Hydrogen Peroxide] (PMID 10698703)
- [Hydrogen Peroxide results in increased activity of ALOX5 protein] which results in increased chemical synthesis of Leukotriene B4 (PMID 10491155)
- Masoprocol inhibits the reaction [ALOX5 protein promotes the reaction [lysophosphatidic acid results in increased abundance of Hydrogen Peroxide]] (PMID 10698703)
- Resveratrol inhibits the reaction [[Hydrogen Peroxide results in increased activity of ALOX5 protein] which results in increased chemical synthesis of Leukotriene B4] (PMID 10491155)
- zileuton inhibits the reaction [ALOX5 protein promotes the reaction [lysophosphatidic acid results in increased abundance of Hydrogen Peroxide]] (PMID 10698703)
- myricitrin inhibits the reaction [Hydrogen Peroxide results in decreased expression of ALPL mRNA] (PMID 25130202)
- cordycepin inhibits the reaction [Hydrogen Peroxide results in decreased expression of AMY1A mRNA] (PMID 32714076)
- cordycepin inhibits the reaction [Hydrogen Peroxide results in decreased secretion of AMY1A protein] (PMID 32714076)
- [Hydrogen Peroxide co-treated with Theophylline] results in increased expression of ANKRD13C protein (PMID 18951874)
- [Hydrogen Peroxide co-treated with Theophylline] results in decreased expression of ANKRD13C-DT protein (PMID 18951874)
- AOC3 protein results in increased chemical synthesis of Hydrogen Peroxide (PMID 16081681)
- APEH protein results in decreased susceptibility to Hydrogen Peroxide (PMID 12727222)
- APEX1 protein inhibits the reaction [Hydrogen Peroxide results in decreased activity of MAPK1 protein] (PMID 23370007)
- APEX1 protein mutant form results in increased susceptibility to Hydrogen Peroxide (PMID 17259346)
- E 3330 inhibits the reaction [APEX1 protein inhibits the reaction [Hydrogen Peroxide results in decreased activity of MAPK1 protein]] (PMID 23370007)
- Ethylmaleimide inhibits the reaction [APEX1 protein inhibits the reaction [Hydrogen Peroxide results in decreased activity of MAPK1 protein]] (PMID 23370007)
- [MPO protein co-treated with Hydrogen Peroxide co-treated with Sodium Chloride] results in increased oxidation of APOA1 protein (PMID 33861588)
- [[MPO protein co-treated with Hydrogen Peroxide co-treated with Sodium Chloride] results in increased oxidation of APOA1 protein] which results in decreased activity of LCAT protein (PMID 33861588)
- 4-((alpha-L-rhamnosyloxy)benzyl)isothiocyanate inhibits the reaction [Hydrogen Peroxide results in increased expression of APP mRNA] (PMID 31521693)
- Acetyl Coenzyme A inhibits the reaction [Hydrogen Peroxide results in decreased secretion of APP protein modified form] (PMID 22906069)
- Adenosine Triphosphate inhibits the reaction [Hydrogen Peroxide results in decreased secretion of APP protein modified form] (PMID 22906069)
- APP protein inhibits the reaction [Copper results in increased chemical synthesis of Hydrogen Peroxide] (PMID 24276282)
- [APP protein modified form binds to Copper] which results in increased chemical synthesis of Hydrogen Peroxide (PMID 24276282)
- Curcumin inhibits the reaction [Hydrogen Peroxide results in increased expression of APP mRNA] (PMID 31521693)
- [Hydrogen Peroxide co-treated with 3-methyladenine] results in increased expression of APP protein (PMID 23726866)
- [Hydrogen Peroxide co-treated with Sodium Nitrite] promotes the reaction [APP protein modified form binds to Heme] (PMID 25211009)
- Hydrogen Peroxide promotes the reaction [APP protein modified form binds to Heme] (PMID 25211009)
- Hydrogen Peroxide promotes the reaction [[Copper binds to APP protein alternative form] which results in increased oxidation of Pyrogallol] (PMID 15699049)
- cordycepin inhibits the reaction [Hydrogen Peroxide results in decreased expression of AQP5 mRNA] (PMID 32714076)
- AQP8 protein results in increased transport of Hydrogen Peroxide (PMID 22910329)
- NFE2L2 protein affects the reaction [Hydrogen Peroxide results in increased expression of AR protein] (PMID 35227738)
- [Hydrogen Peroxide co-treated with Theophylline] results in increased expression of ARF1 protein (PMID 18951874)
- [Hydrogen Peroxide co-treated with Theophylline] results in increased expression of ARID2 protein (PMID 18951874)
- [Arsenic Trioxide results in increased abundance of Hydrogen Peroxide] which results in increased expression of ARL6IP5 protein (PMID 18387645)
- CAT protein inhibits the reaction [[Arsenic Trioxide results in increased abundance of Hydrogen Peroxide] which results in increased expression of ARL6IP5 protein] (PMID 18387645)
- [Hydrogen Peroxide co-treated with Theophylline] results in increased expression of ARMC8 protein (PMID 18951874)
- delphinidin inhibits the reaction [Hydrogen Peroxide results in increased expression of ARNT protein] (PMID 18603805)
- [Hydrogen Peroxide co-treated with Theophylline] results in increased expression of ARNT protein (PMID 18951874)
- [Hydrogen Peroxide co-treated with Theophylline] results in decreased expression of ARSB protein (PMID 18951874)
- ASK1 protein inhibits the reaction [Hydrogen Peroxide promotes the reaction [MAP3K5 protein binds to MAP2K7 protein]] (PMID 28939911)
- Mycophenolic Acid inhibits the reaction [Hydrogen Peroxide results in increased phosphorylation of ATF1 protein] (PMID 20302854)
- 2-morpholin-4-yl-6-thianthren-1-yl-pyran-4-one inhibits the reaction [Hydrogen Peroxide promotes the reaction [Resveratrol results in increased phosphorylation of ATM protein]] (PMID 24933654)
- 2-morpholin-4-yl-6-thianthren-1-yl-pyran-4-one inhibits the reaction [Hydrogen Peroxide results in increased phosphorylation of ATM protein] (PMID 24933654)
- 2-morpholin-4-yl-6-thianthren-1-yl-pyran-4-one inhibits the reaction [Resveratrol promotes the reaction [Hydrogen Peroxide results in increased phosphorylation of ATM protein]] (PMID 24933654)
- 3,3',4,5'-tetrahydroxystilbene promotes the reaction [Hydrogen Peroxide results in increased phosphorylation of ATM protein] (PMID 24933654)
- ATM protein affects the reaction [N-(oxo-5,6-dihydrophenanthridin-2-yl)-N,N-dimethylacetamide hydrochloride promotes the reaction [Hydrogen Peroxide results in increased phosphorylation of GSK3B protein]] (PMID 30296409)
